Ligand: Sptan1
Organism: Mus musculus
Protein name: Spectrin alpha chain, non-erythrocytic 1

Receptors in cell-cell communication lists:
1. Ptpra (Receptor-type tyrosine-protein phosphatase alpha): listed by LIANA mouse consensus